Organism: Homo sapiens
Type: enzyme
Location: Cytoplasmic
General function: Involved in phosphatase activity
Specific function: Protein tyrosine phosphate + H(2)O = protein tyrosine + phosphate
Domains: I-set (PF07679), fn3 (PF00041), Y_phosphatase (PF00102)

Associated metabolites:
Phosphate; Water

Gene Ontology:
Function: catalytic activity; hydrolase activity; hydrolase activity, acting on ester bonds; phosphoric ester hydrolase activity; phosphatase activity; phosphoprotein phosphatase activity; protein tyrosine phosphatase activity
Process: protein amino acid dephosphorylation; dephosphorylation; phosphate metabolic process; phosphorus metabolic process; cellular metabolic process; metabolic process

Protein: Protein tyrosine phosphatase, receptor type, sigma isoform 3 variant (UniProt Q59FX6, HMDBP10096)